Reaction: H2O + gamma-(o-Aminophenyl)-L-homoserine <-> L-Alanine + o-Aminobenzaldehyde (SABIO-RK)

Pseudomonas fluorescens: kynureninase (EC 3.7.1.3), kynU (P83788). Source: The mechanism of kynurenine hydrolysis catalyzed by kynureninase (PMID 118164).
  - gamma-(o-Aminophenyl)-L-homoserine + H2O => o-Aminobenzaldehyde + L-Alanine; rate law Michaelis-Menten; pH 8, 25 °C; concentration(unknown compound) 0.087 mg/ml, Km(gamma-(o-Aminophenyl)-L-homoserine) 6.7e-05 M, Vmax 0.0001083 mol s^-1 g^-1